Reaction: S-adenosyl-L-homocysteine (MNXM1102167) + a 3-methoxy-4-hydroxy-5-all-trans-polyprenylbenzoate (MNXM728921) = S-adenosyl-L-methionine (MNXM1363767) + a 3,4-dihydroxy-5-all-trans-polyprenylbenzoate (MNXM734813)
Not balanced or not checked.

The same reaction in each source database:
- MetaCyc: S-adenosyl-L-methionine + a 3,4-dihydroxy-5-all-trans-polyprenylbenzoate => a 3-methoxy-4-hydroxy-5-all-trans-polyprenylbenzoate + S-adenosyl-L-homocysteine + H+
- ModelSEED: S-Adenosyl-L-methionine + 34-Dihydroxy-5-Polyprenylbenzoates = S-Adenosyl-homocysteine + H+ + 3-Methoxy-4-Hydroxy-5-Polyprenylbenzoate

Names: dihydroxyhexaprenylbenzoate methyltransferase; 3,4-dihydroxy-5-hexaprenylbenzoate methyltransferase; COQ3 (gene name); Coq3 O-methyltransferase; DHHB O-methyltransferase; RXN-11757.c; S-adenosyl-L-methionine:3,4-dihydroxy-5-all-trans-polyprenylbenzoate 3-O-methyltransferase; polyprenyldihydroxybenzoate methyltransferase
EC numbers: 2.1.1.114 (polyprenyldihydroxybenzoate methyltransferase)
Source identifiers: MetaCyc RXN-11757, ModelSEED rxn22113
MetaNetX MNXR117139
